Curated chemical-gene interactions, Comparative Toxicogenomics Database
Organism: Homo sapiens

The compound results in increased expression of mRNA:
- CXCL8, IL1A, IL1B, IL24, PTGS2, SLC7A11, SLPI (PMID 32816093)

The compound results in decreased activity of protein:
- HAAO, IDO1 (PMID 17174341)

The compound affects the expression of mRNA:
- HLA-DRB6, MR1 (PMID 25811541)

Interactions in context:
- ABCG2 protein affects the transport of the compound (PMID 21859328)
- tryptoquivaline inhibits the reaction [ABCG2 protein affects the transport of the compound] (PMID 21859328)
- the compound inhibits the reaction [Oxidopamine results in increased expression of ACTA2 protein] (PMID 39617346)
- the compound inhibits the reaction [lipopolysaccharide, E coli O55-B5 results in increased secretion of CCL2 protein] (PMID 36416909)
- the compound inhibits the reaction [lipopolysaccharide, E coli O55-B5 results in increased secretion of CCL3 protein] (PMID 36416909)
- the compound inhibits the reaction [lipopolysaccharide, E coli O55-B5 results in increased secretion of CXCL8 protein] (PMID 36416909)
- the compound inhibits the reaction [lipopolysaccharide, E coli O55-B5 results in increased secretion of IL12B protein] (PMID 36416909)
- the compound inhibits the reaction [Oxidopamine results in increased expression of IL17A protein] (PMID 39617346)
- the compound inhibits the reaction [lipopolysaccharide, E coli O55-B5 results in increased secretion of TNF protein] (PMID 36416909)
- the compound inhibits the reaction [Oxidopamine results in increased expression of TNF protein] (PMID 39617346)

Effects on cell and tissue processes:
- the compound inhibits the reaction [Oxidopamine results in decreased cellular metabolic process], in Neurons, Cell Line, Tumor (PMID 39617346)

Compound: Acyclovir (MeSH D000212)
